Regulon: Zur regulon
Organism: Burkholderia mallei ATCC 23344
Source: RegPrecise 3
Regulator type: Transcription factor
Regulation mode: repressor
Size: 7 genes in 3 operons
Method: comparative genomics reconstruction; positions are relative to the first gene's start codon
Biological process: Zinc homeostasis
Effector: Zinc ion, (Zn2+)
Regulator family: FUR
Regulator locus tag: BMA0329
Regulog: Zur - Burkholderia

Regulated operons:
- zur-znuA-znuC-znuB. Site: GCGCGGATACGTTATATCATCAC at 9 (score 6). Genes: zur (BMA0329): Zinc uptake regulation protein Zur; znuA (BMA0328): Zinc ABC transporter, periplasmic-binding protein ZnuA; znuC (BMA0327): Zinc ABC transporter, ATP-binding protein ZnuC; znuB (BMA0326): Zinc ABC transporter, inner membrane permease protein ZnuB.
- omr1-fecE. Site: CGGATGATATGTTATATCATCGT at -301 (score 5.8). Genes: omr1 (BMA2036): Predicted zinc-related TonB-dependent outer membrane transporter; fecE (BMA2035): Iron-siderophore ABC transport system, ATP-binding protein.
- omr. Sites: GAAATGATATAACATATCGATAC at -199 (score 4.8); ATATTGATACGTTATATCGTTTC at -87 (score 6.1). Genes: omr (BMAA0251): Predicted zinc-related TonB-dependent outer membrane transporter.
